MNXR172188: 3',5'-nucleoside bisphosphate phosphatase

Reaction: thiamine phosphate (MNXM662) + phosphate (MNXM9) = Thymidine 3',5'- bisphosphate (MNXM819689) + H2O (WATER)
Not balanced or not checked.
EC numbers: 3.1.3.97 (3',5'-nucleoside bisphosphate phosphatase)

The same reaction in each source database:
- SABIO-RK 14299: H2O + Thymidine 3',5'- bisphosphate = Phosphate + Thiamine monophosphate
